Pathway: protein lipoylation via exogenous pathway
Organism: Vibrio cholerae serotype O1 (strain M66-2)

Class: Protein modification

Sub-pathway: protein N(6)-(lipoyl)lysine from lipoate
Step 1 of 2: Lipoate-protein ligase A, gene lplA (VCM66_1343), UniProt C3LM83, EC 6.3.1.20
  L-lysyl-[lipoyl-carrier protein] + (R)-lipoate + ATP = N(6)-[(R)-lipoyl]-L-lysyl-[lipoyl-carrier protein] + AMP + diphosphate + H(+) [RHEA:49288]
  Location: Cytoplasm
  Function: Catalyzes both the ATP-dependent activation of exogenously supplied lipoate to lipoyl-AMP and the transfer of the activated lipoyl onto the lipoyl domains of lipoate-dependent enzymes.
  Evidence for the pathway: by sequence model
Step 2 of 2: Lipoate-protein ligase A, gene lplA (VCM66_1343), UniProt C3LM83, EC 6.3.1.20
  L-lysyl-[lipoyl-carrier protein] + (R)-lipoate + ATP = N(6)-[(R)-lipoyl]-L-lysyl-[lipoyl-carrier protein] + AMP + diphosphate + H(+) [RHEA:49288]
  Location: Cytoplasm
  Evidence for the pathway: by sequence model
